# SYS1
Organism: Homo sapiens
Identifier: Q8N2H4
Protein name: Protein SYS1 homolog

Regulation collected from pathway and interaction resources:
1. AR (Androgen receptor) regulates transcription of SYS1 [HTRIdb; PMID 20610535]

Intercellular roles and location: intracellular, transmembrane